Organism: Chlamydia trachomatis serovar A (strain ATCC VR-571B / DSM 19440 / HAR-13)

Sub-pathway: isopentenyl diphosphate from 1-deoxy-D-xylulose 5-phosphate
Step 1 of 6: 1-deoxy-D-xylulose 5-phosphate reductoisomerase, gene dxr (CTA_0076), UniProt Q3KMV0, EC 1.1.1.267
  1-deoxy-D-xylulose 5-phosphate + NADPH + H(+) => 2-C-methyl-D-erythritol 4-phosphate + NADP(+) [RHEA:13717]
  Cofactors: Mg(2+), Mn(2+)
  Evidence for the pathway: by sequence model
Step 2 of 6: 2-C-methyl-D-erythritol 4-phosphate cytidylyltransferase, gene ispD (CTA_0505), UniProt Q3KLN6, EC 2.7.7.60
  2-C-methyl-D-erythritol 4-phosphate + CTP + H(+) = 4-CDP-2-C-methyl-D-erythritol + diphosphate [RHEA:13429]
  Function: Catalyzes the formation of 4-diphosphocytidyl-2-C-methyl-D-erythritol from CTP and 2-C-methyl-D-erythritol 4-phosphate (MEP).
  Evidence for the pathway: by sequence model
Step 3 of 6: 4-diphosphocytidyl-2-C-methyl-D-erythritol kinase, gene ispE (CTA_0876), UniProt Q3KKN7, EC 2.7.1.148
  4-CDP-2-C-methyl-D-erythritol + ATP = 4-CDP-2-C-methyl-D-erythritol 2-phosphate + ADP + H(+) [RHEA:18437]
  Function: Catalyzes the phosphorylation of the position 2 hydroxy group of 4-diphosphocytidyl-2C-methyl-D-erythritol.
  Evidence for the pathway: by sequence model
Step 4 of 6: 2-C-methyl-D-erythritol 2,4-cyclodiphosphate synthase, gene ispF (CTA_0474), UniProt Q3KLR6, EC 4.6.1.12
  4-CDP-2-C-methyl-D-erythritol 2-phosphate = 2-C-methyl-D-erythritol 2,4-cyclic diphosphate + CMP [RHEA:23864]
  Cofactors: a divalent metal cation
  Evidence for the pathway: by sequence model
Step 5 of 6: 4-hydroxy-3-methylbut-2-en-1-yl diphosphate synthase (flavodoxin), gene ispG (CTA_0061), UniProt Q3KMW4, EC 1.17.7.3
  (2E)-4-hydroxy-3-methylbut-2-enyl diphosphate + oxidized [flavodoxin] + H2O + 2 H(+) = 2-C-methyl-D-erythritol 2,4-cyclic diphosphate + reduced [flavodoxin] [RHEA:43604]
  Cofactors: [4Fe-4S] cluster
  Evidence for the pathway: by sequence model
Step 6 of 6: 4-hydroxy-3-methylbut-2-enyl diphosphate reductase, gene ispH (CTA_0937), UniProt Q3KKH8, EC 1.17.7.4
  isopentenyl diphosphate + 2 oxidized [2Fe-2S]-[ferredoxin] + H2O = (2E)-4-hydroxy-3-methylbut-2-enyl diphosphate + 2 reduced [2Fe-2S]-[ferredoxin] + 2 H(+) [RHEA:24488]
  dimethylallyl diphosphate + 2 oxidized [2Fe-2S]-[ferredoxin] + H2O = (2E)-4-hydroxy-3-methylbut-2-enyl diphosphate + 2 reduced [2Fe-2S]-[ferredoxin] + 2 H(+) [RHEA:24825]
  Cofactors: [4Fe-4S] cluster
  Function: Catalyzes the conversion of 1-hydroxy-2-methyl-2-(E)-butenyl 4-diphosphate (HMBPP) into a mixture of isopentenyl diphosphate (IPP) and dimethylallyl diphosphate (DMAPP). Acts in the terminal step of the DOXP/MEP pathway for isoprenoid precursor biosynthesis.
  Evidence for the pathway: by sequence model

Pathway: isopentenyl diphosphate biosynthesis via DXP pathway (isoprenoid biosynthesis) in Chlamydia trachomatis serovar A (strain ATCC VR-571B / DSM 19440 / HAR-13).
